Text mining of the figure suggests these Homo sapiens genes: C3, C2

Caption: Extended metabolic pathways for production of the 2-hydroxyacid containing PHAs. Lactate-containing copolymers can be produced by engineered Pct and PhaC using lactate and glycolate (C2), lactate (C3) or 2-hydroxybutyrate (C4) as substrates. Although lactate feeding is shown in this figure, it is also possible to produce it in vivo as shown in . Metabolic pathways for production of PHAs containing 2HB monomers using glucose as the sole carbon source (Park et al., ). Cross represents the competitive pathway blocked. Abbreviations are: CimA, citramalate synthase; LeuBCD, 3-isopropylmalate dehydratase; PanE, D-2-hydroxyacid dehydrogenase. This figure is redrawn from a previous report (Park et al., ).
Paper: Microbial production of lactate-containing polyesters. Jung Eun Yang, et al. Microb Biotechnol. 2013 Nov;6(6):621-636. PMC3815930, F6
Pathway figure: Extended metabolic pathways for production of the 2-hydroxyacid containing PHAs
